Pathway figure: Bidirectional synaptic structural plasticity after chronic cocaine administration occurs through Rap1 small GTPase signaling
Paper: Bidirectional synaptic structural plasticity after chronic cocaine administration occurs through Rap1 small GTPase signaling. Michael E. Cahill, et al. Neuron. ;89(3):566-582. PMC4743039, F8
Possible Homo sapiens genes, matched automatically to the figure's text: RHOA, MAL, SRF, RAP1B, MTOR

Caption: Levels of PDZ-RhoGEF, an activator of the RhoA small GTPase, decrease in the cytoplasm and increase in the nucleus of NAc MSNs 24 hr after the last chronic cocaine dose. This is associated with increased levels of active RhoA in the nucleus, which promotes the formation of F-actin. These actions, in turn, activate the serum response factor (SRF) transcription factor by controlling the localization of the SRF co-activator MAL. MAL is unable to interact with SRF when bound to G-actin, but 24-hr post-cocaine MAL shifts away from G-actin and toward F-actin due to higher RhoA activity, with a resulting increase in MAL-SRF-dependent transcription. This PDZ-RhoGEF-RhoA-actin-MAL-SRF signaling cascade drives Rap1b expression in synaptoneurosomes, where it activates the PI3K-Akt-mTOR pathway. Activation of this pathway drives the formation of thin, immature spines 24-hr post-cocaine. Conversely, the activity of this signaling pathway is reversed 3–4 weeks after cocaine administration and results in the formation of mature, mushroom spines.
